superpathway of pterocarpan biosynthesis (via daidzein)

Organisms with evidence: Cicer arietinum, Glycyrrhiza glabra, Lotus japonicus, Medicago sativa, Phaseolus vulgaris, Pueraria montana
Source: PlantCyc 17.0

Identifier: PWY-2055
Pathway class: Isoflavonoid Biosynthesis
Sub-pathways: phaseollin biosynthesis; (-)-glycinol biosynthesis; glyceollin biosynthesis
Linked pathways: formononetin -> superpathway of pterocarpan biosynthesis (via formononetin); (2R,3S)-2,4',7-trihydroxyisoflavanone -> isoflavonoid biosynthesis I
Expected taxonomic range: Fabaceae
References: PMID 10888516, 6540173, 12590114, 2505672

Summary:
General background: Pterocarpans constitute a group of natural isoflavonoids, which are typically involved as phytoalexins in the defense against pathogens of leguminous plants. In contrast to many other isoflavonoids, pterocarpans are mostly not constitutively expressed but induced by biotic and abiotic stress. Daidzein is a crucial intermediate in the biosynthesis of phytoalexins, and as such the branching point for the formation of various complex pterocarpans, such as phaseollin and glyceollin. The biosynthetic route of pterocarpans leads to various compounds distinctive for certain leguminous species. The simple pterocarpans medicarpin (alfalfa), maackiain (chickpea) and pisatin (pea) are characterized by methoxy, methylendioxy and 6a-hydroxyl ring substitutents. On the other side there are the complex type pterocarpans, such as phaseollins (bean) and gluceollins (soybean) bearing prenyl substituents on their furan ring structure. About the pathway: Glyceollins are the main phytoalexins found in soybean (Glycine max). Consistent with most of the isoflavonoid derived phytoalexins, glyceollins are induced in response to plant pathogens [PMID 10888516] [PMID 6540173] and related stress [PMID 12590114]. The initial enzymatic steps of the glyceollin biosynthesis parallel the biosynthesis of medicarpin and maackiain. In contrast to those simple pterocarpans the complex prenylated pterocarpans (phaseollin, glyceollin) derive from the 5-deoxyisoflavone daidzein but do not involve a methoxylation step during their biosynthesis. Glycinol, the final compound in this part of the glyceollin pathway, is stereospecifically hydroxylated at the 6a position resulting in the (-) or (6aS,11aS)-3,6a,9-configuration of this compound [PMID 6540173]. The remaining enzymatic reactions maintain this configuration as demonstrated for other pathways that involve a pterocarpan-6a-hydroxylase in their biosynthesis (e.g. pisatin) [PMID 2505672]. The final enzymatic steps in glyceollin biosynthesis include the introduction of dimethylallyl groups to (-)-glycinol leading to two prenylated precursors (glyceollidin I and II) with the subsequent cyclization of those intermediates producing the three glyceollins (I - III) identified in soybean. These steps closely resemble the final biosynthetic sequence reported for phaseollin accumulation in bean. Cytochrome P450 dependent enzymes are highly involved in the glyceollin biosynthesis, catalyzing five out of fourteen enzymatic steps. Prenylation of pterocarpans, and isoflavonoids in general, lead to more complex structures, improve solubility and have been reported to increase their antifungal and antifeedant activity. Plants, involving the phytoalexin glyceollin in their defense repertoire, can obviously distinguish between different kinds of stress. Simple wounding of plant tissues was not sufficient to increase glyceollin production, whereas elicitation with fungal pathogens resulted in a fast and specific glyceollin accumulation. However, it has been shown that such a response is triggered by a complex cascade of events and depends on many different factors including the age of tissues, light and the generation of an "elicitation competency" in the responding cells. Phaseollin, one of the major phytoalexins in bean (Phaseolus vulgaris), also belongs to the complex types of pterocarpans. The biosynthesis of phaseollin parallels the biosynthesis of gluceollins, the prenylated pterocarpans in soybean (Glycine max). The limited distribution of prenyltransferases has resulted in a smaller number of plants being able to synthesize complex isoflavonoids. The prenylated pterocarpans are even restrictively distributed throughout the legumes. Phaseollin was the first antifungal isoflavonoid identified from bean and is believed to play an important role in host plant defense. It has been confirmed that prenylation occurred after the basic skeleton of pterocarpans (or other classes of isoflavonoids) has been constructed. As most of the enzymes involved in phytoalexin biosynthesis the prenyltransferase activity was significantly increased by biotic and abiotic elicitors (yeast extract, CuCl2 treatment).

Reactions in order:
1. (2R,3S)-2,4',7-trihydroxyisoflavanone => daidzein + H2O (EC 4.2.1.105; RXN-3284)
   enzyme: 2-hydroxyisoflavanone dehydratase [Glycine max], encoded by HIDH
   enzyme: 2-hydroxyisoflavanone dehydratase [Glycyrrhiza echinata], gene not recorded; inhibited by (R,R)-2,3-butanediol, p-chloromercuriphenylsulfonate
[phaseollin biosynthesis]
2. (6aR,11aR)-3,9-dihydroxypterocarpan + prenyl pyrophosphate => (-)-phaseollidin + pyrophosphate (RXN-5111)
   enzyme: dimethylallylpyrophosphate: 3,9-dihydroxypterocarpan 10-dimethylallyl transferase [Phaseolus vulgaris], gene not recorded; inhibited by (-)-phaseollidin (competitive), (-)-phaseollin (competitive); located in endoplasmic reticulum
3. H+ + (-)-phaseollidin + NADPH + dioxygen => (-)-phaseollin + NADP+ + H2O (RXN-5112)
   no enzyme is linked to this step in the database
[(-)-glycinol biosynthesis]
4. daidzein + a reduced [NADPH-hemoprotein reductase] + dioxygen => 2'-hydroxydaidzein + an oxidized [NADPH-hemoprotein reductase] + H2O (EC 1.14.14.90; RXN-4501)
   enzyme: daidzein,NADPH:oxygen oxidoreductase (2-hydroxylating) [Glycine max], gene not recorded (protein isoflavone-2'-hydroxylase)
   enzyme: isoflavone 2'-hydroxylase [Glycyrrhiza glabra], encoded by CYP81E1
5. 2'-hydroxydaidzein + NADPH + H+ => (3R)-2'-hydroxydihydrodaidzein + NADP+ (EC 1.3.1.51; RXN-4502)
   enzyme: 2-hydroxydaidzein reductase [Glycine max], gene not recorded
6. (3R)-2'-hydroxydihydrodaidzein + NADPH + H+ => (3R,4R)-7,2',4'-trihydroxyisoflavanol + NADP+ (EC 1.1.1.348; RXN-4504)
   enzyme: pterocarpan synthase [Glycine max], gene not recorded; inhibited by NADP+ (competitive)
7. (3R,4R)-7,2',4'-trihydroxyisoflavanol => (6aR,11aR)-3,9-dihydroxypterocarpan + H2O (EC 4.2.1.139; RXN-13699)
   no enzyme is linked to this step in the database
8. (6aR,11aR)-3,9-dihydroxypterocarpan + a reduced [NADPH-hemoprotein reductase] + dioxygen => (-)-glycinol + an oxidized [NADPH-hemoprotein reductase] + H2O (EC 1.14.14.93; RXN-4505)
   enzyme: 3,9-dihydroxypterocarpan 6a-monooxygenase [Glycine max], encoded by CYP93A1
[glyceollin biosynthesis]
9. (-)-glycinol + prenyl pyrophosphate => (6αS,11αS)-3,6a,9-trihydroxy-2-prenylpterocarpan + pyrophosphate (EC 2.5.1.36; RXN-4510)
   enzyme: trihydroxypterocarpan dimethylallyltransferase [Glycine max], gene not recorded; inhibited by 3-methylbut-3-en-1-yl pyrophosphate (competitive)
10. (6αS,11αS)-3,6a,9-trihydroxy-2-prenylpterocarpan + a reduced [NADPH-hemoprotein reductase] + dioxygen => glyceollin III + an oxidized [NADPH-hemoprotein reductase] + H2O (EC 1.14.14.135; RXN-4513)
   enzyme: glyceollin synthase [Glycine max], gene not recorded; located in endoplasmic reticulum
11. (6αS,11αS)-3,6a,9-trihydroxy-2-prenylpterocarpan + a reduced [NADPH-hemoprotein reductase] + dioxygen => glyceollin II + an oxidized [NADPH-hemoprotein reductase] + H2O (EC 1.14.14.135; RXN-4512)
   enzyme: glyceollin synthase [Glycine max], gene not recorded; located in endoplasmic reticulum
   follows step 9
12. (-)-glycinol + prenyl pyrophosphate => (6αS,11αS)-3,6a,9-trihydroxy-4-prenylpterocarpan + pyrophosphate (EC 2.5.1.36; RXN-4509)
   enzyme: trihydroxypterocarpan dimethylallyltransferase [Glycine max], gene not recorded; inhibited by 3-methylbut-3-en-1-yl pyrophosphate (competitive)
13. (6αS,11αS)-3,6a,9-trihydroxy-4-prenylpterocarpan + a reduced [NADPH-hemoprotein reductase] + dioxygen => glyceollin I + an oxidized [NADPH-hemoprotein reductase] + H2O (EC 1.14.14.135; RXN-4511)
   enzyme: glyceollin synthase [Glycine max], gene not recorded

Genes (3): HIDH, CYP81E1, CYP93A1
